MNXR193001: ribonucleoside-triphosphate reductase (thioredoxin)

Reaction: GTP + a reduced thioredoxin = dGTP + an oxidized thioredoxin + H2O
Mass and charge balanced.
Compounds:
- GTP (MNXM1103553; chebi:37565), C10H12N5O14P3, charge -4, SMILES NC1=NC2=C(N=CN2[C@@H]2O[C@H](COP(=O)([O-])OP(=O)([O-])OP(=O)([O-])[O-])[C@@H](O)[C@H]2O)C(=O)N1
- a reduced thioredoxin (MNXM741335; metacycM:Red-Thioredoxin), C10H14N4O4S2*4, charge 0, SMILES [*]NC(CS)C(=O)NC([*])C(=O)NC([*])C(=O)NC(CS)C([*])=O
- dGTP (MNXM344; chebi:61429), C10H12N5O13P3, charge -4, SMILES NC1=NC2=C(N=CN2[C@H]2C[C@H](O)[C@@H](COP(=O)([O-])OP(=O)([O-])OP(=O)([O-])[O-])O2)C(=O)N1
- an oxidized thioredoxin (MNXM729078; metacycM:Ox-Thioredoxin), C10H12N4O4S2*4, charge 0, SMILES [*]NC1CSSCC(C([*])=O)NC(=O)C([*])NC(=O)C([*])NC1=O
- H2O (WATER; mnx:WATER), H2O, charge 0, SMILES [H]O[H]
EC numbers: 1.17.4.2 (ribonucleoside-triphosphate reductase (thioredoxin))

The same reaction in each source database:
- MetaCyc RXN-21263: dGTP + an oxidized thioredoxin + H2O <= GTP + a reduced thioredoxin
